References for The Collagen Secretory Protein, Mia3 (Mia3) Family (TC 9.B.113)
============================================================

Bard, F., L. Casano, A. Mallabiabarrena, E. Wallace, K. Saito, H. Kitayama, G. Guizzunti, Y. Hu, F. Wendler, R. Dasgupta, N. Perrimon, and V. Malhotra. (2006). Functional genomics reveals genes involved in protein secretion and Golgi organization. Nature 439: 604-607.
Elliott, L., I. Moore, and C. Kirchhelle. (2020). Spatio-temporal control of post-Golgi exocytic trafficking in plants. J Cell Sci 133:.
Ishikawa, Y., S. Ito, K. Nagata, L.Y. Sakai, and H.P. Bächinger. (2016). Intracellular mechanisms of molecular recognition and sorting for transport of large extracellular matrix molecules. Proc. Natl. Acad. Sci. USA 113: E6036-E6044.
Lekszas, C., O. Foresti, I. Raote, D. Liedtke, E.M. König, I. Nanda, B. Vona, P. De Coster, R. Cauwels, V. Malhotra, and T. Haaf. (2020). Biallelic mutations cause a novel syndromal disease due to hampered cellular collagen secretion. Elife 9:.
Lerner, D.W., D. McCoy, A.J. Isabella, A.P. Mahowald, G.F. Gerlach, T.A. Chaudhry, and S. Horne-Badovinac. (2013). A Rab10-dependent mechanism for polarized basement membrane secretion during organ morphogenesis. Dev Cell 24: 159-168.
Maeda, M., K. Kurokawa, T. Katada, A. Nakano, and K. Saito. (2019). COPII proteins exhibit distinct subdomains within each ER exit site for executing their functions. Sci Rep 9: 7346.
Raote, I., A.M. Ernst, F. Campelo, J.E. Rothman, F. Pincet, and V. Malhotra. (2020). TANGO1 membrane helices create a lipid diffusion barrier at curved membranes. Elife 9:.
Saito, K. and M. Maeda. (2019). Not just a cargo receptor for large cargoes; an emerging role of TANGO1 as an organizer of ER exit sites. J Biochem 166: 115-119.
Santos, A.J., C. Nogueira, M. Ortega-Bellido, and V. Malhotra. (2016). TANGO1 and Mia2/cTAGE5 (TALI) cooperate to export bulky pre-chylomicrons/VLDLs from the endoplasmic reticulum. J. Cell Biol. 213: 343-354.
Wilson, D.G., K. Phamluong, L. Li, M. Sun, T.C. Cao, P.S. Liu, Z. Modrusan, W.N. Sandoval, L. Rangell, R.A. Carano, A.S. Peterson, and M.J. Solloway. (2011). Global defects in collagen secretion in a Mia3/TANGO1 knockout mouse. J. Cell Biol. 193: 935-951.